L-gulono-1,4-lactone:oxygen 3-oxidoreductase
KEGG reaction R10053

Equation:
L-Gulono-1,4-lactone + Oxygen <=> Ascorbate + Hydrogen peroxide

Compounds:
  Oxygen (C00007, O2)
  Hydrogen peroxide (C00027, H2O2)
  Ascorbate (C00072, C6H8O6)
  L-Gulono-1,4-lactone (C01040, C6H10O6)

Substrate-product pairs:
  Ascorbate / L-Gulono-1,4-lactone (RC00195)
  Oxygen / Hydrogen peroxide (RC02755)

Pathways:
  Biosynthesis of cofactors (map01240)

Modules:
  Ascorbate biosynthesis, animals, glucose-1P => ascorbate (M00129)

Enzymes:
  L-gulonolactone oxidase (EC 1.1.3.8)

Orthologs:
  L-gulonolactone oxidase (GULO, K00103): Arabidopsis GulLO1, GulLO5, GulLO2, GulLO6, GulLO3, GulLO7, GulLO4

Comment:
  two-step reaction (see R03184+R00647)

Cross-references:
  RHEA: 32366
